Circadian clocks: from stem cells to tissue homeostasis and regeneration
Circadian clocks: from stem cells to tissue homeostasis and regeneration. Pieterjan Dierickx, et al. EMBO Rep. 2018 Jan;19(1):18-28. PMC5757216, F1

Schematic of the transcriptional/translational feedback loop. The BMAL1:CLOCK heterodimer binds enhancer (E)‐Box elements within regulatory sequences of its target genes, such as Per, Cry, Rev‐erb, Ror, Dbp, Tef, Hlf, E4bp4, and clock‐controlled genes (CCGs). Upon transcriptional induction of Per and Cry, PER and CRY proteins accumulate and dimerize in the cytosol, where they either get degraded by the 26S proteasome upon CK1ε/δ‐mediated phosphorylation or from where they migrate to the nucleus to inhibit BMAL1:CLOCK transcriptional activity and therefore their own transcription. Upon gradual phosphorylation and ubiquitination by FBXL3, they are degraded in the nucleus, completing the first feedback loop. The second BMAL1:CLOCK‐dependent feedback loop is driven by rhythmic Ror and Rev‐erb transcription. Upon accumulation of their respective proteins in the cytosol, ROR and REV‐ERB shuttle to the nucleus where they activate/repress Bmal1 transcription via competitive binding to the REV‐ERB/ROR response (RRE) element in its regulatory sequences. Additional post‐transcriptional/translational/epigenetic modifications mediate robustness of the pathway, thereby establishing cycles of around 24 h of rhythmic BMAL1:CLOCK‐mediated transcriptional activation of CCGs.

Candidate Homo sapiens genes, from OCR of the figure and alias matching: PERP, FBXL3, PER3, PER2, CRY1, CRY2, RORB, TEF, DBP, CLOCK, HLF
